6-methylpretetramide biosynthesis (MetaCyc pathway)

8 reactions in ModelSEED biochemistry, ordered through shared intermediates.

1. H2O + ATP + L-Glutamine + Malonyl-CoA <=> PPi + AMP + L-Glutamate + H+ + Malonamoyl-CoA
  malonyl-CoA:L-glutamine amido-ligase (AMP-forming), rxn16057; EC 6.3.5.-, 6.3.5.M2; dG'0 -7.7 +/- 0.7 kcal/mol (eQuilibrator)
2. Malonamoyl-CoA + ACP <=> CoA
  unnamed reaction, rxn46897; EC 2.3.1.M29
3. 8 H+ + 8 Malonyl-CoA + Malonamoyl-OxyC <=> 8 CoA + 8 CO2 + Nonaketamide-OxyC
  unnamed reaction, rxn41964; EC 2.3.1.260
4. C9-Reduced-Nonaketamide-OxyC <=> 2 H2O + OxyC-monocyclic
  unnamed reaction, rxn44327; EC 4.2.1.M9
5. OxyC-monocyclic <=> 2 H2O + H+ + OxyC-tricyclic
  unnamed reaction, rxn40912; EC 4.2.1.M10
6. OxyC-tricyclic <=> H+ + ACP + Pretetramid
  unnamed reaction, rxn43115
7. S-Adenosyl-L-methionine + Pretetramid <=> S-Adenosyl-homocysteine + H+ + 6-Methylpretetramide
  S-adenosyl-L-methionine:pretetramid C-methyltransferase, rxn16051; EC 2.1.1.-, 2.1.1.M31
8. NADP + C9-Reduced-Nonaketamide-OxyC <=> NADPH + H+ + Nonaketamide-OxyC
  unnamed reaction, rxn47834; EC 1.1.1.M31

Classes: Antibiotic Biosynthesis; Secondary Metabolite Biosynthesis

Contained in: superpathway of tetracycline and oxytetracycline biosynthesis